EC 3.4.21.22: coagulation factor IXa

Other names: Christmas factor
Class: Hydrolases (EC 3.-.-.-) > Acting on peptide bonds (peptidases) (EC 3.4.-.-) > Serine endopeptidases (EC 3.4.21.-)
Reaction catalysed:
- Selective cleavage of Arg-|-Ile bond in factor X to form factor Xa
Comments:
- The proenzyme factor IX is activated by EC 3.4.21.27.
- Belongs to peptidase family S1.

Swiss-Prot proteins (12 in 12 organisms):
- Bos taurus (Bovine): F9 (P00741)
- Canis lupus familiaris (Dog) (Canis familiaris): F9 (P19540)
- Cavia porcellus (Guinea pig): F9 (P16295)
- Felis catus (Cat) (Felis silvestris catus): F9 (Q6SA95)
- Gallus gallus (Chicken): F9 (Q804X6)
- Homo sapiens (Human): F9 (P00740)
- Mus musculus (Mouse): F9 (P16294)
- Oryctolagus cuniculus (Rabbit): F9 (P16292)
- Ovis aries (Sheep): F9 (P16291)
- Pan troglodytes (Chimpanzee): F9 (Q95ND7)
- Rattus norvegicus (Rat): F9 (P16296)
- Sus scrofa (Pig): F9 (P16293)
